Curated chemical-gene interactions, Comparative Toxicogenomics Database
Organism: Aphis gossypii

Effects on cell and tissue processes:
- [spirotetramat results in decreased response to insecticide] which results in decreased susceptibility to the compound, in Tissues (PMID 28456311)

Compound: methidathion (MeSH C005828)
